microRNA: hsa-miR-6510-5p
Species: Homo sapiens
Database: miRTarBase
Content: experimentally tested microRNA to target interactions; genes are those of the organism named

Weak evidence from HITS-CLIP, PMID 19536157 (6):
LDLRAD4, RAB15, INSIG1, CHERP, UTP15, PIGQ

Weak evidence from HITS-CLIP, PMID 23313552 (2):
- ZC3H4 (zinc finger CCCH-type containing 4)
- FLOT2 (flotillin 2)

Weak evidence from HITS-CLIP, PMID 23824327 (7):
FOXI2, CCDC30, ABCC12, AGO1, TNFSF8, USF2, RASSF4

Weak evidence from HITS-CLIP, PMID 27418678 (1):
RAB3IP

Weak evidence from HITS-CLIP, PMID 28735896 (1):
- ARHGAP19-SLIT1 (ARHGAP19-SLIT1 readthrough (NMD candidate))

Weak evidence from PAR-CLIP, PMID 20371350 (5):
ARHGDIA, ERGIC2, RIMBP3C, TRIM29, ZSWIM1

Weak evidence from PAR-CLIP, PMID 21572407 (5):
- COX6B1 (cytochrome c oxidase subunit 6B1)
- SERTAD3 (SERTA domain containing 3)
- SESN2 (sestrin 2)
- TXLNG (taxilin gamma)
- WDR81 (WD repeat domain 81)

Weak evidence from PAR-CLIP, PMID 22100165 (1):
- CYRIB (CYFIP related Rac1 interactor B)

Weak evidence from PAR-CLIP, PMID 23446348 (6):
- ANKRD23 (ankyrin repeat domain 23)
- BCL2L13 (BCL2 like 13)
- CMBL (carboxymethylenebutenolidase homolog)
- GAS2L3 (growth arrest specific 2 like 3)
- KIF18B (kinesin family member 18B)
- TMEM167A (transmembrane protein 167A)

Weak evidence from PAR-CLIP, PMID 23592263 (51):
- ABCC5 (ATP binding cassette subfamily C member 5)
- ABHD14B (abhydrolase domain containing 14B)
- ABT1 (activator of basal transcription 1)
- AIDA (axin interactor, dorsalization associated)
- AMER1 (APC membrane recruitment protein 1)
- AOPEP (aminopeptidase O (putative))
- ARIH1 (ariadne RBR E3 ubiquitin protein ligase 1)
- ARMH3 (armadillo like helical domain containing 3)
- ASXL3 (ASXL transcriptional regulator 3)
- BCAM (basal cell adhesion molecule (Lutheran blood group))
- BNC2 (basonuclin zinc finger protein 2)
- CHST11 (carbohydrate sulfotransferase 11)
- DCTN4 (dynactin subunit 4)
- DNAJC8 (DnaJ heat shock protein family (Hsp40) member C8)
- ELAVL3 (ELAV like RNA binding protein 3)
- ENTHD1 (ENTH domain containing 1)
- ENTPD7 (ectonucleoside triphosphate diphosphohydrolase 7)
- ERC1 (ELKS/RAB6-interacting/CAST family member 1)
- FGFR4 (fibroblast growth factor receptor 4)
- G3BP1 (G3BP stress granule assembly factor 1)
- HNRNPUL1 (heterogeneous nuclear ribonucleoprotein U like 1)
- ILRUN (inflammation and lipid regulator with UBA-like and NBR1-like domains)
- ITM2C (integral membrane protein 2C)
- KCTD15 (potassium channel tetramerization domain containing 15)
- KLF16 (KLF transcription factor 16)
- LDB1 (LIM domain binding 1)
- MAP2K7 (mitogen-activated protein kinase kinase 7)
- P3H1 (prolyl 3-hydroxylase 1)
- PABPC1L2A (poly(A) binding protein cytoplasmic 1 like 2A)
- PABPC1L2B (poly(A) binding protein cytoplasmic 1 like 2B)
- PACSIN1 (protein kinase C and casein kinase substrate in neurons 1)
- PARS2 (prolyl-tRNA synthetase 2, mitochondrial)
- PDRG1 (p53 and DNA damage regulated 1)
- QSOX2 (quiescin sulfhydryl oxidase 2)
- RANBP10 (RAN binding protein 10)
- RAPGEF1 (Rap guanine nucleotide exchange factor 1)
- RTL8A (retrotransposon Gag like 8A)
- SALL2 (spalt like transcription factor 2)
- SH3RF1 (SH3 domain containing ring finger 1)
- TNFSF9 (TNF superfamily member 9)
- TOB2 (transducer of ERBB2, 2)
- TPM3 (tropomyosin 3)
- TSEN54 (tRNA splicing endonuclease subunit 54)
- UBALD1 (UBA like domain containing 1)
- UBE2N (ubiquitin conjugating enzyme E2 N)
- WBP2 (WW domain binding protein 2)
- WDTC1 (WD and tetratricopeptide repeats 1)
- ZC3H10 (zinc finger CCCH-type containing 10)
- ZC3HAV1L (ZC3HAV1 like)
- ZNF394 (zinc finger protein 394)
- ZSWIM4 (zinc finger SWIM-type containing 4)

Weak evidence from PAR-CLIP, PMID 23708386 (1):
- IGSF3 (immunoglobulin superfamily member 3)

Weak evidence from PAR-CLIP, PMID 24398324 (1):
- NHS (NHS actin remodeling regulator)

Weak evidence from PAR-CLIP, PMID 26701625 (22):
ARPP19, CRABP2, FEM1A, FZR1, HIGD2A, HSP90AB1, LHX6, MAP2K3, MEF2D, PGAM4, PLD3, PPP2R5D, PTGES2, PTPRJ, RNF187, SOCS7, SPRYD3, TPM4, VPS37B, ZC3H7B, ZNF319, ZNF436

Weak evidence from PAR-CLIP, PMID 27292025 (6):
PSENEN, SALL1, MEAF6, NF2, MCRIP2, EIF4EBP2
